Organism: Cucumis sativus (Cucumber)

Sub-pathway: CDP-diacylglycerol from sn-glycerol 3-phosphate
Step 1 of 3: Glycerol-3-phosphate acyltransferase, chloroplastic, UniProt Q39639, EC 2.3.1.15
  sn-glycerol 3-phosphate + an acyl-CoA = a 1-acyl-sn-glycero-3-phosphate + CoA [RHEA:15325]
  Location: Plastid, chloroplast stroma
  Function: Esterifies acyl-group from acyl-ACP to the sn-1 position of glycerol-3-phosphate. The enzyme from chilling-resistant plants discriminates against non-fluid palmitic acid and selects oleic acid whereas the enzyme from sensitive plants accepts both fatty acids.

Pathway: CDP-diacylglycerol biosynthesis (phospholipid metabolism) in Cucumis sativus (Cucumber).
